Carns1 mouse PMID:35641020
Organism: Mus musculus
Type: Gene Ontology causal activity model
Gene products: Carns1

Activities:
1. activity of Carns1 [mutant phenotype: PMID 35641020]
   is causally upstream of or within step 2 (response to peptide) [mutant phenotype: PMID 35641020]
2. response to peptide
   input: carnosine [PMID 35641020]
   occurs in: brain [PMID 35641020]
3. activity of Carns1 [mutant phenotype: PMID 35641020]
   is causally upstream of or within step 4 (response to peptide) [mutant phenotype: PMID 35641020]
4. response to peptide
   input: anserine [PMID 35641020]
   occurs in: brain [PMID 35641020]
5. activity of Carns1 [mutant phenotype: PMID 35641020]
   is causally upstream of or within step 6 (response to peptide) [mutant phenotype: PMID 35641020]
6. response to peptide
   input: carnosine [PMID 35641020]
   occurs in: soleus [PMID 35641020]
7. activity of Carns1 [mutant phenotype: PMID 35641020]
   is causally upstream of or within step 8 (response to peptide) [mutant phenotype: PMID 35641020]
8. response to peptide
   input: anserine [PMID 35641020]
   occurs in: soleus [PMID 35641020]
9. activity of Carns1 [mutant phenotype: PMID 35641020]
   is causally upstream of or within step 10 (response to peptide) [mutant phenotype: PMID 35641020]
10. response to peptide
   input: carnosine [PMID 35641020]
   occurs in: gastrocnemius muscle [PMID 35641020]
11. activity of Carns1 [mutant phenotype: PMID 35641020]
   is causally upstream of or within step 12 (response to peptide) [mutant phenotype: PMID 35641020]
12. response to peptide
   input: anserine [PMID 35641020]
   occurs in: gastrocnemius muscle [PMID 35641020]